# HCMV gB to PDGFR-RAS-ERK signaling pathway
KEGG network element N00386, Homo sapiens
Type: Pathogen

[Definition]
UL55 -> PDGFR -> GRB2 -> SOS -> RAS -> RAF -> MEK -> ERK

[Steps]
1. UL55 (gB) activates PDGFR (PDGFRA, PDGFRB).
2. PDGFR activates GRB2.
3. GRB2 activates SOS (SOS1, SOS2).
4. SOS activates RAS (HRAS, KRAS, NRAS).
5. RAS activates RAF (ARAF, BRAF, RAF1).
6. RAF activates MEK (MAP2K1, MAP2K2).
7. MEK activates ERK (MAPK1, MAPK3).

[Perturbants]
K22773 (UL55)  gB; Betaherpesvirinae envelope glycoprotein B

[Genes]
PDGFRA; platelet derived growth factor receptor alpha (GeneID 5156)
PDGFRB; platelet derived growth factor receptor beta (GeneID 5159)
GRB2; growth factor receptor bound protein 2 (GeneID 2885)
SOS1; SOS Ras/Rac guanine nucleotide exchange factor 1 (GeneID 6654)
SOS2; SOS Ras/Rho guanine nucleotide exchange factor 2 (GeneID 6655)
HRAS; HRas proto-oncogene, GTPase (GeneID 3265)
KRAS; KRAS proto-oncogene, GTPase (GeneID 3845)
NRAS; NRAS proto-oncogene, GTPase (GeneID 4893)
ARAF; A-Raf proto-oncogene, serine/threonine kinase (GeneID 369)
BRAF; B-Raf proto-oncogene, serine/threonine kinase (GeneID 673)
RAF1; Raf-1 proto-oncogene, serine/threonine kinase (GeneID 5894)
MAP2K1; mitogen-activated protein kinase kinase 1 (GeneID 5604)
MAP2K2; mitogen-activated protein kinase kinase 2 (GeneID 5605)
MAPK1; mitogen-activated protein kinase 1 (GeneID 5594)
MAPK3; mitogen-activated protein kinase 3 (GeneID 5595)

[Network maps]
Human cytomegalovirus (HCMV) (nt06167)

[Pathways]
Human cytomegalovirus infection (hsa05163)

[Diseases]
Cytomegalovirus infection (H00368)

[References]
Price P (ed). Manifestations of Cytomegalovirus Infection IntechOpen (2013) doi:10.5772/50832
Roy S and Arav-Boger R. New cell-signaling pathways for controlling cytomegalovirus replication. Am J Transplant 14:1249-58 (2014) doi:10.1111/ajt.12725
